Compound: beta-D-Ribofuranose
KEGG compound C16639

Properties
  Formula: C5H10O5
  Exact mass: 150.0528
  Mol weight: 150.13

Reactions
  beta-D-Ribopyranose <=> beta-D-Ribofuranose (R08247, EC 5.4.99.62)

Cross-references
  PubChem: 51090965
  ChEBI: 47002
  PDB-CCD: BDR[PDBj]
  J-GLOBAL: J694.270I
